Regulon: cecR regulon
Organism: Escherichia coli str. K-12 substr. MG1655
Source: Abasy Atlas
Regulator gene: DNA-binding transcriptional dual regulator CecR

Repressed targets (5):
- ybhG (b0795), predicted membrane fusion protein: strong evidence
- ybhF (b0794), YbhF: strong evidence
- ybhS (b0793), YbhS: strong evidence
- cecR, DNA-binding transcriptional dual regulator CecR: strong evidence
- ybhR (b0792), YbhR: strong evidence
